Slc17a6: innate immunity interactions
Curated in InnateDB. Organism: Mus musculus.

- Egr2 interacts with Slc17a6 (physical association; Slc17a6 dna). chromatin immunoprecipitation assay, CD4-positive helper T cell, lymphoid tissue, PMID 23548837